Activation of PI3K/AKT/mTOR and MAPK signaling pathways
Targeting PI3K/AKT/mTOR and MAPK Signaling Pathways in Gastric Cancer. Diana-Theodora Morgos, et al. Int J Mol Sci. 2024 Feb;25(3). PMC10856016, F1

Activation of PI3K/AKT/mTOR and MAPK signaling pathways. The binding of various growth factors, hormones, and cytokines to receptor tyrosine kinase (RTK) or G-protein-coupled receptors (GPCRs) leads to the activation of phosphatidylinositol 3-kinase (PI3K), which induces the phosphorylation of phosphatidylinositol (4,5)-bisphosphate (PIP2) to phosphatidylinositol (3,4,5)-triphosphate (PIP3), inducing protein kinase B (AKT) activation by phosphorylation by phosphoinositide-dependent kinase 1 (PDK1). Once activated, p-AKT activates other substrates by phosphorylation, such as the mammalian target of rapamycin (mTOR), glycogen synthase kinase-3 (GSK-3), the Forkhead box proteins (FoxOs) and c Adenosine monophosphate (cAMP) response binding protein (CREB). mTOR activates other proteins such as eukaryotic initiation factor binding protein 1 (4E-BP1) and ribosomal protein S6 kinase beta-1 (S6K), also known as p70S6 kinase. Mitogen-activated protein kinase (MAPK) complex activation starts with the formation of Ras-GTP from the inactive form Ras-GDP, which further activates the downstream substrates, including Raf, MAPK kinase (MAPKK or MEK), extracellular-signal-regulated kinases (ERK1/1), and c-jun N-terminal kinase or stress-activated protein kinase (JNK). In healthy cells, activation of these signaling pathways sustain the normal functions of the cells. Note: + denotes activation
